Alvimopan (USAN)
KEGG drug D02878
Also called: Alvimopan dihydrate; Entereg (TN)

Properties
Formula: C25H32N2O4. 2H2O
Exact mass: 460.2573
Mol weight: 460.56

Efficacy
Laxative, Opioid receptor antagonist

Targets
OPRM1

Pathways of the targets
Neuroactive ligand-receptor interaction (hsa04080)

Class
Analgesic
DG01586  Opioid receptor antagonist
Gastrointestinal agent
DG01770  Laxative

Classification
Anatomical Therapeutic Chemical (ATC) classification > A ALIMENTARY TRACT AND METABOLISM > A06 DRUGS FOR CONSTIPATION > A06A DRUGS FOR CONSTIPATION > A06AH Peripheral opioid receptor antagonists > A06AH02 Alvimopan
USP drug classification > Gastrointestinal Agents > Gastrointestinal Agents, Other > Alvimopan
Drug groups > Analgesic > DG01586  Opioid receptor antagonist
Drug groups > Gastrointestinal agent > DG01770  Laxative
Drug classes > Gastrointestinal agent > DG01770  Laxative
Target-based classification of drugs > G Protein-coupled receptors > Rhodopsin family > Opioid > OPRM1
New drug approvals in the USA [br08319.html] > New molecular entities and new therapeutic biological products
New drug approvals in the USA, Europe and Japan [br08328.html] > Approval dates by FDA, EMA and PMDA

Comment
Treatment of opioid-induced bowel dysfunction, opioid-induced nausea and vomiting, postoperative ileus, idiopathic constipation, and irritable bowel syndrome
ATC code: A06AH02
Product: D02878<US>

Cross-references
CAS: 170098-38-1
PubChem: 17397035
LigandBox: D02878
